Organism: Homo sapiens
Source: ImmPort immune gene lists

Genes (42):
3591, CXCR1, CXCR2, IFNLR1, IL10RA, IL10RB, IL11RA, IL12RB1, IL12RB2, IL13RA1, IL13RA2, IL15RA, IL17RA, IL17RB, IL17RC, IL17RD, IL17RE, IL18R1, IL18RAP, IL1R1, IL1R2, IL1RAP, IL20RA, IL20RB, IL21R,
IL22RA1, IL22RA2, IL23R, IL27RA, IL2RA, IL2RB, IL2RG, IL31RA, IL33R, IL36R, IL3RA, IL4R, IL5RA, IL6R, IL7R, IL9R, ST2

Set: Interleukins Receptor
